EC 1.1.3.2: L-lactate oxidase (BRENDA) (part 2 of 2)

Dagar, K.; Pundir, C. An improved amperometric L-lactate biosensor based on covalent immobilization of microbial lactate oxidase onto carboxylated multiwalled carbon nanotubes/copper nanoparticles/polyaniline modified pencil graphite electrode (2017), Enzyme Microb. Technol., 96, 177-186 .
Organisms: Pediococcus sp.
Natural substrates and products: (S)-lactate + O2 -> pyruvate + H2O2
Application: diagnostics (an improved amperometric L-lactate biosensor was constructed based on covalent immobilization of lactate oxidase from Pediococcus species onto carboxylated multiwalled carbon nanotubes (cMWCNT)/copper nanoparticles (CuNPs)/polyaniline (PANI) hybrid film electrodeposited on the surface of a pencil graphite electrode. The biosensor shows maximum response within 5 s at pH 8.0 in 0.05 M sodium phosphate buffer and 37°C, when operated at 20 mV/s. The biosensor has a detection limit of 0.00025 mM with a wide working range between 0.001-2.5 mM. The biosensor is employed for measurement of L-lactic acid level in plasma of apparently healthy and diseased persons. Analytical recovery of added lactic acid in plasma is 95.5%. The working enzyme electrode is used 180 times over a period of 140 days, when stored at 4°C)

Li, G.; Lian, J.; Xue, H.; Jiang, Y.; Ju, S.; Wu, M.; Lin, J.; Yang, L. Biocascade synthesis of L-tyrosine derivatives by coupling a thermophilic tyrosine phenol-lyase and L-lactate oxidase (2020), Eur. J. Org. Chem., 2020, 1050-1054 .
Organisms: Aerococcus viridans, Aerococcus viridans ATCC 11563
Protein: D4YFM2 [Aerococcus viridans, Aerococcus viridans ATCC 11563]
Natural substrates and products: (S)-lactate + O2 -> pyruvate + H2O2 [Aerococcus viridans, Aerococcus viridans ATCC 11563]
Application: synthesis (biocascade synthesis of L-tyrosine derivatives by coupling a thermophilic tyrosine phenol-lyase and L-lactate oxidase. o-Phenol derivatives are transformed into the corresponding L-tyrosine derivatives with excellent stereoselectivity and high yields using an efficient one-pot, two-step cascade containing thermophilic tyrosine phenol-lyase mutants from Symbiobacterium toebii and L-lactate oxidase from Aerococcus viridans) [Aerococcus viridans]
Names used: LOX [Aerococcus viridans]

Li, G.; Lian, J.; Xue, H.; Jiang, Y.; Wu, M.; Lin, J.; Yang, L. Enzymatic preparation of pyruvate by a whole-cell biocatalyst coexpressing L-lactate oxidase and catalase (2020), Process Biochem., 96, 113-121 .
Organisms: Aerococcus viridans
Application: synthesis (enzymatic preparation of pyruvate by a whole-cell biocatalyst coexpressing L-lactate oxidase and catalase. Under the optimized transformation conditions, pyruvate is produced at a titer of 59.9 g/l and a yield of 90.8% in a substrate fed-batch process, promising an alternative route for the green production of pyruvate)
Names used: AvLOX

Lin, C.; Hiraka, K.; Matloff, D.; Johns, J.; Deng, A.; Sode, K.; La Belle, J. Development toward a novel integrated tear lactate sensor using Schirmer test strip and engineered lactate oxidase (2018), Sens. Actuators B Chem., 270, 525-529 .
Organisms: Aerococcus viridans
Application: diagnostics (an integrated tear lactate sensor using Schirmer test strip and engineered lactate oxidase is developed. The sensor is insensitive to ascorbic acid, acetaminophen, and uric acid, which are common interfering compounds in tears, and show no sign of degradation after 8 weeks of shelf life study. The proposed sensor exhibits potential usefulness in providing an alternative noninvasive method of measuring lactate and in calibrating the continuous lactate contact lens)
Names used: LOX